Drug: Rotigaptide (USAN)
KEGG drug D05767

Properties:
- Formula: C28H39N7O9
- Exact mass: 617.2809
- Mol weight: 617.65

Efficacy:
- Antiarrhythmic

Comment:
- Treatment of ventricular tachycardia or ventricular fibrillation

Cross-references:
- CAS: 355151-12-1
- PubChem: 47207428
- ChEBI: 230093
- J-GLOBAL: J2.665.733D
